L-tryptophan degradation via pyruvate pathway in Homo sapiens (Human)

Class: Amino-acid degradation

Member: L-amino-acid oxidase, gene IL4I1, UniProt Q96RQ9, EC 1.4.3.2, 1.4.3.25
  an L-alpha-amino acid + O2 + H2O => a 2-oxocarboxylate + H2O2 + NH4(+) [RHEA:13781] PMID:17356132, PMID:25767141, PMID:26673964, PMID:32818467, PMID:32866000
  L-tryptophan + O2 + H2O => indole-3-pyruvate + H2O2 + NH4(+) [RHEA:61244] PMID:17356132, PMID:25767141, PMID:32818467, PMID:32866000
  L-phenylalanine + O2 + H2O => 3-phenylpyruvate + H2O2 + NH4(+) [RHEA:61240] PMID:17356132, PMID:25767141, PMID:26673964, PMID:31812258, PMID:32818467
  L-tyrosine + O2 + H2O => 3-(4-hydroxyphenyl)pyruvate + H2O2 + NH4(+) [RHEA:61248] PMID:17356132, PMID:32818467
  L-arginine + O2 + H2O => 5-guanidino-2-oxopentanoate + H2O2 + NH4(+) [RHEA:51404] PMID:26673964
  Cofactors: FAD
  Regulation: L-amino-acid oxidase activity toward phenylalanine (Phe) is specfically inhibited by a number of Phe derivatives, such as Cp3 (ethyl 3-(2,6-dichlorophenyl)-2-(piperidin-1-yl)propanoate) or Cp2-SO4 (PubMed:31812258). Cp3 is a very potent inhibitor for activity toward phenylalanine but is toxic (PubMed:31812258). In contrast, Cp2-SO4 is less efficient but not toxic and is able to reverse immunosuppressive action of IL4I1 in vitro (PubMed:31812258).
  Location: Secreted. Lysosome. Cytoplasmic vesicle, secretory vesicle, acrosome
  Evidence for the pathway: experimental (PMID:32818467, PMID:32866000)
